Pathway figure: Pathway analysis
Paper: How dietary arachidonic- and docosahexaenoic- acid rich oils differentially affect the murine hepatic transcriptome. Alvin Berger, et al. Lipids Health Dis. 2006;5:10-10. PMC1479345, Figure 4
Text mining of the figure suggests these Homo sapiens genes: JUN, ELN, TPSAB1, HGF, IGHMBP2, IKBKB, GNAT1, LEP, HPX, PCK1, DUSP9, BMP2, HOXA13, FABP5, BTK, ABCE1, SNCA

Caption: Pathway analysis. Figures 3-7 represent signaling pathways for 58 focus genes selected from Table 3 by Ingenuity Systems software (Redwood City, CA. The following signaling cascades are shown: JUN, TNF, and CDKN2A signaling cascade affecting: DNA replication; recombination and repair; immune response; and cell cycle (Fig. 3); TGFB1 signaling cascade affecting: cell morphology; cancer; and tumor morphology (Fig. 4); CTNB1 signaling cascade affecting: cell signaling; gene expression; and cell cycle (Fig. 5); INS1/hRAS signaling cascade affecting: carbohydrate metabolism; endocrine disorders; and metabolic disease (Fig. 6); and MYC signaling cascade affecting: viral function; gene expression; and cell Cycle (Fig. 7). Differentiating groups (per Table 3) are overlaid onto the signaling diagrams, and abbreviated: FU, fungal; FI, fish oil; CO, combination diet. When CO was the differentiating group, absolute differences between FU and FI are indicated. Intracellular location of focus genes (subscripts) are annotated: C, cytoplasm; E, extracellular; N, nucleus; P, plasma membrane; U, unknown. Major canonical functional/signaling categories associated with genes in the figures identified by the software, are shown in yellow boxes.
